Pathway figure: Suppression of InterferonA Treatment Response by Host Negative Factors in Hepatitis B Virus Infection
Paper: Suppression of Interferon-α Treatment Response by Host Negative Factors in Hepatitis B Virus Infection. Jiayi Wang, et al. Front Med (Lausanne). 2021;8:784172. PMC8651562, F1
Candidate Homo sapiens genes, from OCR of the figure and alias matching: IFNAR2, IFNAR1, IRF3, IRF7, ISG15, JAK1, USP18, IRF9, TYK2, STAT1, STAT2, EGFR, IFITM2
Candidate Mus musculus genes, from OCR of the figure and alias matching: Ifnar2, Ifnar1, Irf3, Irf7, Isg15, Jak1, Usp18, Ifna, Irf9, Tyk2, Stat1, Stat2, Egfr, Ifitm2

Caption: Type I IFN signaling is down-regulated by negative regulators. Various negative regulators cross-regulate the type I interferon (IFN) response, which modulates the expression levels and activation states of IFN signaling components. On HBV infection and invasion, pattern-recognition receptors (PRRs) recognize HBV and activate the downstream pathway to induce IFN expression. IFNAR1/2 recognize type I IFN and activate Janus kinases 1 (JAK1) and tyrosine kinase 2 (Tyk2), followed by the activation and phosphorylation of signal transducer and activator of transcription factors (STATs), leading to the expression of various IFN-stimulated genes (ISGs). Several ISGs were identified as negative regulators of the IFN signaling pathway, including the suppressor of cytokine signaling (SOCS) proteins, ubiquitin-specific protease 18 (USP18), Interferon-induced transmembrane protein 2 (IFITM2), p38 mitogen-activated kinases (p38 MAPKs), matrix metalloproteinase 9 (MMP-9), epidermal growth factor receptor (EGFR), protein tyrosine phosphatases 1 B (PTP1B), and some regulators awaiting exact mechanisms. HBV, hepatitis B virus; IRF3, IFN regulatory factor 3; IRF7, IFN regulatory factor 7; ERK1/2, extracellular signal-regulated kinase 1/2; DCs, dendritic cells.
